iY75_1357: Cofactor and Prosthetic Group Biosynthesis (part 1 of 2)
Organism: Escherichia coli str. K-12 substr. W3110
228 reactions and 180 genes.

1. Acyl-carrier protein synthase (ACPS1), EC 2.7.8.7
   Apoprotein + Coenzyme A → Acyl carrier protein + H+ + Adenosine 3',5'-bisphosphate  (cytosol)
   Genes: Y7U_RS19825 or acpS [Y7U_RS13370]

2. 4-amino-4-deoxychorismate synthase (ADCS), EC 2.6.1.85
   Chorismate + L-Glutamine → 4-amino-4-deoxychorismate + L-Glutamate  (cytosol)
   Genes: Y7U_RS20395 and pabB [Y7U_RS09495]

3. 4-aminobenzoate synthase (ADCL), EC 4.1.3.38
   4-amino-4-deoxychorismate → 4-Aminobenzoate + H+ + Pyruvate  (cytosol)
   Genes: Y7U_RS05720

4. Dihydropteroate synthase (DHPS2), EC 2.5.1.15
   4-Aminobenzoate + 6-hydroxymethyl-dihydropterin pyrophosphate → Dihydropteroate + Diphosphate  (cytosol)
   Genes: folP [Y7U_RS16460]

5. Dihydrofolate synthase (DHFS), EC 6.3.2.12, 6.3.2.17
   ATP + Dihydropteroate + L-Glutamate → ADP + 7,8-Dihydrofolate + H+ + Phosphate  (cytosol)
   Genes: Y7U_RS12125

6. Dihydrofolate reductase (DHFR), EC 1.5.1.3
   7,8-Dihydrofolate + H+ + Nicotinamide adenine dinucleotide phosphate - reduced ⇌ Nicotinamide adenine dinucleotide phosphate + 5,6,7,8-Tetrahydrofolate  (cytosol)
   Genes: Y7U_RS08420 or folA [Y7U_RS00250]

7. 1-deoxy-D-xylulose 5-phosphate synthase (DXPS), EC 2.2.1.7
   Glyceraldehyde 3-phosphate + H+ + Pyruvate → CO2 + 1-deoxy-D-xylulose 5-phosphate  (cytosol)
   Genes: Y7U_RS02165

8. 1-deoxy-D-xylulose reductoisomerase (DXPRIi), EC 1.1.1.267
   1-deoxy-D-xylulose 5-phosphate + H+ + Nicotinamide adenine dinucleotide phosphate - reduced → 2-C-methyl-D-erythritol 4-phosphate + Nicotinamide adenine dinucleotide phosphate  (cytosol)
   Genes: Y7U_RS00875

9. 2-C-methyl-D-erythritol 4-phosphate cytidylyltransferase (MEPCT), EC 2.7.7.60
   2-C-methyl-D-erythritol 4-phosphate + CTP + H+ → 4-(cytidine 5'-diphospho)-2-C-methyl-D-erythritol + Diphosphate  (cytosol)
   Genes: Y7U_RS14280

10. 4-(cytidine 5'-diphospho)-2-C-methyl-D-erythritol kinase (CDPMEK), EC 2.7.1.148
   4-(cytidine 5'-diphospho)-2-C-methyl-D-erythritol + ATP → 2-phospho-4-(cytidine 5'-diphospho)-2-C-methyl-D-erythritol + ADP + H+  (cytosol)
   Genes: Y7U_RS06300

11. 2-C-methyl-D-erythritol 2,4-cyclodiphosphate synthase (MECDPS), EC 4.6.1.12
   2-phospho-4-(cytidine 5'-diphospho)-2-C-methyl-D-erythritol → 2-C-methyl-D-erythritol 2,4-cyclodiphosphate + CMP  (cytosol)
   Genes: ispF [Y7U_RS14275]

12. 2C-methyl-D-erythritol 2,4 cyclodiphosphate dehydratase (MECDPDH2)
   2-C-methyl-D-erythritol 2,4-cyclodiphosphate + Nicotinamide adenine dinucleotide - reduced → 1-hydroxy-2-methyl-2-(E)-butenyl 4-diphosphate + H2O + Nicotinamide adenine dinucleotide  (cytosol)
   Genes: Y7U_RS13115

13. 1-hydroxy-2-methyl-2-(E)-butenyl 4-diphosphate reductase (dmpp) (DMPPS), EC 1.17.1.2
   1-hydroxy-2-methyl-2-(E)-butenyl 4-diphosphate + H+ + Nicotinamide adenine dinucleotide - reduced → Dimethylallyl diphosphate + H2O + Nicotinamide adenine dinucleotide  (cytosol)
   Genes: ispH [Y7U_RS00140]

14. Isopentenyl-diphosphate D-isomerase (IPDDI), EC 5.3.3.2
   Isopentenyl diphosphate ⇌ Dimethylallyl diphosphate  (cytosol)
   Genes: Y7U_RS15010

15. Dimethylallyltranstransferase (DMATT), EC 2.5.1.1
   Dimethylallyl diphosphate + Isopentenyl diphosphate → Geranyl diphosphate + Diphosphate  (cytosol)
   Genes: Y7U_RS02170

16. Geranyltranstransferase (GRTT), EC 2.5.1.10
   Geranyl diphosphate + Isopentenyl diphosphate → Farnesyl diphosphate + Diphosphate  (cytosol)
   Genes: Y7U_RS02170

17. Heme O synthase (HEMEOS), EC 2.5.1.-
   Farnesyl diphosphate + H2O + Protoheme → Heme O + Diphosphate  (cytosol)
   Genes: Y7U_RS02205

18. Octaprenyl pyrophosphate synthase (OCTDPS), EC 2.5.1.90
   Farnesyl diphosphate + 5 Isopentenyl diphosphate → All-trans-Octaprenyl diphosphate + 5 Diphosphate  (cytosol)
   Genes: Y7U_RS16510

19. Hydroxybenzoate octaprenyltransferase (HBZOPT), EC 2.5.1.39
   4-Hydroxybenzoate + All-trans-Octaprenyl diphosphate → 3-Octaprenyl-4-hydroxybenzoate + Diphosphate  (cytosol)
   Genes: ubiA [Y7U_RS21005]

20. Octaprenyl-hydroxybenzoate decarboxylase (OPHBDC), EC 4.1.1.98
   3-Octaprenyl-4-hydroxybenzoate + H+ → 2-Octaprenylphenol + CO2  (cytosol)
   Genes: Y7U_RS17850 and Y7U_RS12105

21. 2-Octaprenylphenol hydroxylase (anaerobic) (OPHHX3)
   2-Octaprenylphenol + 2 ATP + 3 H2O + Nicotinamide adenine dinucleotide → 2-Octaprenyl-6-hydroxyphenol + 2 ADP + 3 H+ + Nicotinamide adenine dinucleotide - reduced + 2 Phosphate  (cytosol)

22. 2-octaprenyl-6-hydroxyphenol methylase (OHPHM), EC 2.1.1.222
   2-Octaprenyl-6-hydroxyphenol + S-Adenosyl-L-methionine → 2-Octaprenyl-6-methoxyphenol + S-Adenosyl-L-homocysteine + H+  (cytosol)
   Genes: Y7U_RS11685

23. 2-octaprenyl-6-methoxyphenol hydroxylase (anaerobic) (OMPHHX3)
   2-Octaprenyl-6-methoxyphenol + 2 ATP + 3 H2O + Nicotinamide adenine dinucleotide → 2-Octaprenyl-6-methoxy-1,4-benzoquinol + 2 ADP + 3 H+ + Nicotinamide adenine dinucleotide - reduced + 2 Phosphate  (cytosol)

24. 2-Octaprenyl-6-methoxy-benzoquinol methylase (OMBZLM), EC 2.1.1.201
   2-Octaprenyl-6-methoxy-1,4-benzoquinol + S-Adenosyl-L-methionine → 2-Octaprenyl-3-methyl-6-methoxy- 1,4-benzoquinol + S-Adenosyl-L-homocysteine + H+  (cytosol)
   Genes: ubiE [Y7U_RS17890]

25. 2-Octaprenyl-3-methyl-6-methoxy-1,4-benzoquinol hydroxylase (anaerobic) (OMMBLHX3)
   2-Octaprenyl-3-methyl-6-methoxy- 1,4-benzoquinol + 2 ATP + 3 H2O + Nicotinamide adenine dinucleotide → 2-Octaprenyl-3-methyl-5-hydroxy-6-methoxy-1,4-benzoquinol + 2 ADP + 3 H+ + Nicotinamide adenine dinucleotide - reduced + 2 Phosphate  (cytosol)

26. 3-Dimethylubiquinonol 3-methyltransferase (DMQMT), EC 2.1.1.64
   2-Octaprenyl-3-methyl-5-hydroxy-6-methoxy-1,4-benzoquinol + S-Adenosyl-L-methionine → S-Adenosyl-L-homocysteine + H+ + Ubiquinol-8  (cytosol)
   Genes: Y7U_RS11685

27. 2-Octaprenyl-3-methyl-6-methoxy-1,4-benzoquinol hydroxylase (OMMBLHX)
   2-Octaprenyl-3-methyl-6-methoxy- 1,4-benzoquinol + 0.5 O2 → 2-Octaprenyl-3-methyl-5-hydroxy-6-methoxy-1,4-benzoquinol  (cytosol)
   Genes: ubiF [Y7U_RS03445]

28. 2-octaprenyl-6-methoxyphenol hydroxylase (OMPHHX)
   2-Octaprenyl-6-methoxyphenol + 0.5 O2 → 2-Octaprenyl-6-methoxy-1,4-benzoquinol  (cytosol)
   Genes: Y7U_RS15100

29. 2-Octaprenylphenol hydroxylase (OPHHX)
   2-Octaprenylphenol + 0.5 O2 → 2-Octaprenyl-6-hydroxyphenol  (cytosol)
   Genes: ubiB [Y7U_RS17880]

30. 1,4-dihydroxy-2-naphthoate octaprenyltransferase (DHNAOT4), EC 2.5.1.74
   1,4-Dihydroxy-2-naphthoate + H+ + All-trans-Octaprenyl diphosphate → 2-Demethylmenaquinol 8 + CO2 + Diphosphate  (cytosol)
   Genes: Y7U_RS17390

31. S-adenosylmethione:2-demthylmenaquinole methyltransferase (menaquinone 8) (AMMQLT8), EC 2.1.1.163
   2-Demethylmenaquinol 8 + S-Adenosyl-L-methionine → S-Adenosyl-L-homocysteine + H+ + Menaquinol 8  (cytosol)
   Genes: ubiE [Y7U_RS17890]

32. Undecaprenyl diphosphate synthase (UDCPDPS), EC 2.5.1.31
   Farnesyl diphosphate + 8 Isopentenyl diphosphate → 8 Diphosphate + Undecaprenyl diphosphate  (cytosol)
   Genes: Y7U_RS00880

33. 1-hydroxy-2-methyl-2-(E)-butenyl 4-diphosphate reductase (ipdp) (IPDPS), EC 1.17.1.2
   1-hydroxy-2-methyl-2-(E)-butenyl 4-diphosphate + H+ + Nicotinamide adenine dinucleotide - reduced → H2O + Isopentenyl diphosphate + Nicotinamide adenine dinucleotide  (cytosol)
   Genes: ispH [Y7U_RS00140]

34. 2C-methyl-D-erythritol 2,4 cyclodiphosphate dehydratase (MECDPDH5)
   2-C-methyl-D-erythritol 2,4-cyclodiphosphate + 2 Flavodoxin reduced + H+ → 2 Flavodoxin semi oxidized + 1-hydroxy-2-methyl-2-(E)-butenyl 4-diphosphate + H2O  (cytosol)
   Genes: (Y7U_RS15040 and Y7U_RS13115) or (Y7U_RS03545 and Y7U_RS13115)

35. Pyridoxine 5'-phosphate synthase (PDX5PS)
   1-deoxy-D-xylulose 5-phosphate + Nicotinamide adenine dinucleotide + O-Phospho-4-hydroxy-L-threonine → CO2 + 2 H2O + H+ + Nicotinamide adenine dinucleotide - reduced + Pyridoxine 5'-phosphate + Phosphate  (cytosol)
   Genes: pdxA [Y7U_RS00270] and Y7U_RS13375

36. Pyridoxine 5'-phosphate oxidase (anaerboic (PDX5PO2)
   Nicotinamide adenine dinucleotide + Pyridoxine 5'-phosphate → H+ + Nicotinamide adenine dinucleotide - reduced + Pyridoxal 5'-phosphate  (cytosol)

37. D-alanine transaminase (ALATA_D2)
   D-Alanine + Pyridoxal 5'-phosphate → Pyridoxamine 5'-phosphate + Pyruvate  (cytosol)
   Genes: Y7U_RS13295 or Y7U_RS04520

38. Hypothetical enyme (HYPOE), EC 3.1.3.74
   H2O + Pyridoxamine 5'-phosphate → Phosphate + Pyridoxamine  (cytosol)

39. Pyridoxamine kinase (PYDAMK), EC 2.7.1.35
   ATP + Pyridoxamine → ADP + H+ + Pyridoxamine 5'-phosphate  (cytosol)
   Genes: pdxK [Y7U_RS12655]

40. Pyridoxamine 5'-phosphate oxidase (PYAM5PO), EC 1.4.3.5
   H2O + O2 + Pyridoxamine 5'-phosphate → Hydrogen peroxide + Ammonium + Pyridoxal 5'-phosphate  (cytosol)
   Genes: Y7U_RS08590

41. Alanine transaminase (ALATA_L2)
   L-Alanine + Pyridoxal 5'-phosphate → Pyridoxamine 5'-phosphate + Pyruvate  (cytosol)
   Genes: Y7U_RS04520 or Y7U_RS13295

42. Pyridoxal 5-phosphate phosphatase (PYDXPP), EC 3.1.3.74
   H2O + Pyridoxal 5'-phosphate → Phosphate + Pyridoxal  (cytosol)
   Genes: Y7U_RS02300 or Y7U_RS17925 or Y7U_RS03985

43. Pyridoxal kinase (PYDXK), EC 2.7.1.35
   ATP + Pyridoxal → ADP + H+ + Pyridoxal 5'-phosphate  (cytosol)
   Genes: Y7U_RS08580 or pdxK [Y7U_RS12655]

44. Pyridoxine 5'-phosphate oxidase (PDX5POi), EC 1.4.3.5
   O2 + Pyridoxine 5'-phosphate → Hydrogen peroxide + Pyridoxal 5'-phosphate  (cytosol)
   Genes: Y7U_RS08590

45. Pyridoxine 5-phosphate phosphatase (PDXPP), EC 3.1.3.74
   H2O + Pyridoxine 5'-phosphate → Phosphate + Pyridoxine  (cytosol)
   Genes: Y7U_RS03985

46. Pyridoxine kinase (PYDXNK), EC 2.7.1.35
   ATP + Pyridoxine → ADP + H+ + Pyridoxine 5'-phosphate  (cytosol)
   Genes: pdxK [Y7U_RS12655]

47. Thiazole phosphate synthesis (THZPSN3)
   ATP + Dehydroglycine + 1-deoxy-D-xylulose 5-phosphate + H+ + IscS with bound sulfur + Nicotinamide adenine dinucleotide phosphate - reduced → 4-Methyl-5-(2-phosphoethyl)-thiazole + AMP + CO2 + 2 H2O + IscS sulfur acceptor protein + Nicotinamide adenine dinucleotide phosphate + Diphosphate  (cytosol)
   Genes: Y7U_RS13190 and Y7U_RS17065 and thiH [Y7U_RS17080] and Y7U_RS02180 and Y7U_RS17070

48. Thiamine-phosphate diphosphorylase (TMPPP), EC 2.5.1.3
   2-Methyl-4-amino-5-hydroxymethylpyrimidine diphosphate + 4-Methyl-5-(2-phosphoethyl)-thiazole + H+ → Diphosphate + Thiamin monophosphate  (cytosol)
   Genes: Y7U_RS17060

49. Thiamine-phosphate kinase (TMPK), EC 2.7.4.16
   ATP + Thiamin monophosphate → ADP + Thiamine diphosphate  (cytosol)
   Genes: Y7U_RS02150

50. Thiamin pyrophosphatase (TDP), EC 3.6.1.-, 3.6.1.15
   H2O + Thiamine diphosphate → H+ + Phosphate + Thiamin monophosphate  (cytosol)
   Genes: Y7U_RS05915

51. ThDP adenylyl transferase (ThDPAT), EC 2.7.7
   ADP + H+ + Thiamine diphosphate → Adenosine thiamine triphosphate + Phosphate  (cytosol)

52. ISC Cysteine desulfuration (ICYSDS)
   L-Cysteine + IscS sulfur acceptor protein → L-Alanine + IscS with bound sulfur  (cytosol)
   Genes: Y7U_RS13190

53. 8-amino-7-oxononanoate synthase (AOXSr2), EC 2.3.1.47
   L-Alanine + Pimeloyl-[acyl-carrier protein] → 8-Amino-7-oxononanoate + Acyl carrier protein + CO2  (cytosol)
   Genes: Y7U_RS04035

54. Adenosylmethionine-8-amino-7-oxononanoate transaminase (AMAOTr), EC 2.6.1.62
   8-Amino-7-oxononanoate + S-Adenosyl-L-methionine ⇌ S-Adenosyl-4-methylthio-2-oxobutanoate + 7,8-Diaminononanoate  (cytosol)
   Genes: Y7U_RS04025

55. Dethiobiotin synthase (DBTS), EC 6.3.3.3
   ATP + CO2 + 7,8-Diaminononanoate → ADP + Dethiobiotin + 3 H+ + Phosphate  (cytosol)
   Genes: bioD [Y7U_RS04045]

56. Biotin synthase (BTS5)
   [2Fe-2S] iron-sulfur cluster + S-Adenosyl-L-methionine + Dethiobiotin → [2Fe-1S] desulfurated iron-sulfur cluster + Biotin + 5'-Deoxyadenosine + H+ + L-Methionine  (cytosol)
   Genes: Y7U_RS04030

57. ISC [2Fe-2S] regeneration (I2FE2SR)
   [2Fe-1S] desulfurated iron-sulfur cluster + IscS with bound sulfur + IscU scaffold protein → 4 H+ + IscS sulfur acceptor protein + IscU with bound [2Fe-2S] cluster  (cytosol)
   Genes: Y7U_RS13190 and Y7U_RS13185

58. ISC [2Fe-2S] Synthesis II (I2FE2SS2)
   Flavin adenine dinucleotide reduced + 2 Fe2+ + 2 IscS with bound sulfur + IscU with bound [2Fe-2S] cluster → Flavin adenine dinucleotide oxidized + 6 H+ + 2 IscS sulfur acceptor protein + IscU with two bound [2Fe-2S] clusters  (cytosol)
   Genes: cyaY [Y7U_RS18020] and Y7U_RS13190 and Y7U_RS13185

59. ISC [4Fe-4S] Reduction (I4FE4SR)
   Flavin adenine dinucleotide reduced + 2 H+ + IscU with two bound [2Fe-2S] clusters → Flavin adenine dinucleotide oxidized + IscU with bound [4Fe-4S] cluster  (cytosol)
   Genes: Y7U_RS13185

60. ISC [4Fe-4S] Transfer (I4FE4ST)
   4 H+ + IscU with bound [4Fe-4S] cluster → [4Fe-4S] iron-sulfur cluster + IscU scaffold protein  (cytosol)
   Genes: iscA [Y7U_RS13180] and Y7U_RS13185

61. Iron-sulfur cluster damage (peroxide, spontaneous) (FESD1s)
   2 [4Fe-4S] iron-sulfur cluster + Hydrogen peroxide + 2 H+ → 2 [3Fe-4S] damaged iron-sulfur cluster + 2 Iron (Fe3+) + 2 H2O  (cytosol)
   Genes: none (spontaneous)

62. Iron-sulfur cluster repair (FESR)
   [3Fe-4S] damaged iron-sulfur cluster + Fe2+ → [4Fe-4S] iron-sulfur cluster  (cytosol)
   Genes: Y7U_RS21900

63. Iron-sulfur cluster damage (nitrous oxide, spontaneous) (FESD2s)
   2 [4Fe-4S] iron-sulfur cluster + 2 H+ + 2 Nitric oxide → 2 [3Fe-4S] damaged iron-sulfur cluster + 2 Iron (Fe3+) + H2O + Nitrous oxide  (cytosol)
   Genes: none (spontaneous)

64. Fe(III) reduction (FE3Ri)
   Flavin adenine dinucleotide reduced + 2 Iron (Fe3+) → Flavin adenine dinucleotide oxidized + 2 Fe2+ + 2 H+  (cytosol)
   Genes: fre [Y7U_RS17845]

65. Ferrochelatase (FCLT), EC 4.99.1.1
   Fe2+ + Protoporphyrin → 2 H+ + Protoheme  (cytosol)
   Genes: Y7U_RS02445

66. ISC [2Fe-2S] Synthesis (I2FE2SS)
   Flavin adenine dinucleotide reduced + 2 Fe2+ + 2 IscS with bound sulfur + IscU scaffold protein → Flavin adenine dinucleotide oxidized + 6 H+ + 2 IscS sulfur acceptor protein + IscU with bound [2Fe-2S] cluster  (cytosol)
   Genes: cyaY [Y7U_RS18020] and Y7U_RS13190 and Y7U_RS13185

67. ISC [2Fe-2S] Transfer (I2FE2ST)
   4 H+ + IscU with bound [2Fe-2S] cluster → [2Fe-2S] iron-sulfur cluster + IscU scaffold protein  (cytosol)
   Genes: iscA [Y7U_RS13180] and Y7U_RS13185

68. SUF [2Fe-2S] Synthesis (S2FE2SS)
   ATP + Flavin adenine dinucleotide reduced + 2 Fe2+ + H2O + SufBCD scaffold complex + 2 SufSE with bound sulfur → ADP + Flavin adenine dinucleotide oxidized + 7 H+ + Phosphate + SufBCD with bound [2Fe-2S] cluster + 2 SufSE sulfur acceptor complex  (cytosol)
   Genes: cyaY [Y7U_RS18020] and Y7U_RS08820 and sufC [Y7U_RS08815] and Y7U_RS08810 and Y7U_RS08800 and Y7U_RS08805

69. SUF [2Fe-2S] Synthesis II (S2FE2SS2)
   ATP + Flavin adenine dinucleotide reduced + 2 Fe2+ + H2O + SufBCD with bound [2Fe-2S] cluster + 2 SufSE with bound sulfur → ADP + Flavin adenine dinucleotide oxidized + 7 H+ + Phosphate + SufBCD with two bound [2Fe-2S] clusters + 2 SufSE sulfur acceptor complex  (cytosol)
   Genes: cyaY [Y7U_RS18020] and Y7U_RS08820 and sufC [Y7U_RS08815] and Y7U_RS08810 and Y7U_RS08800 and Y7U_RS08805

70. SUF [4Fe-4S] Reduction (S4FE4SR)
   Flavin adenine dinucleotide reduced + 2 H+ + SufBCD with two bound [2Fe-2S] clusters → Flavin adenine dinucleotide oxidized + SufBCD with bound [4Fe-4S] cluster  (cytosol)
   Genes: Y7U_RS08820 and sufC [Y7U_RS08815] and Y7U_RS08810

71. SUF [4Fe-4S] Transfer (S4FE4ST)
   4 H+ + SufBCD with bound [4Fe-4S] cluster → [4Fe-4S] iron-sulfur cluster + SufBCD scaffold complex  (cytosol)
   Genes: sufA [Y7U_RS08825] and Y7U_RS08820 and sufC [Y7U_RS08815] and Y7U_RS08810

72. Lipoate synthase (LIPOS)
   [4Fe-4S] iron-sulfur cluster + 2 S-Adenosyl-L-methionine + H+ + Nicotinamide adenine dinucleotide + Octanoate (protein bound) → [2Fe-2S] iron-sulfur cluster + 2 5'-Deoxyadenosine + 2 Fe2+ + Lipoate (protein bound) + 2 L-Methionine + Nicotinamide adenine dinucleotide - reduced  (cytosol)
   Genes: Y7U_RS03270

73. 5'-deoxyadenosine nuclosidase (5DOAN)
   5'-Deoxyadenosine + H2O → 5'-deoxyribose + Adenine  (cytosol)
   Genes: Y7U_RS00810

74. Sirohydrochlorin ferrochelatase (SHCHF), EC 4.99.1.4
   Fe2+ + Sirohydrochlorin → 3 H+ + Siroheme  (cytosol)
   Genes: cysG [Y7U_RS20355]

75. SUF [2Fe-2S] regeneration (S2FE2SR)
   [2Fe-1S] desulfurated iron-sulfur cluster + ATP + H2O + SufBCD scaffold complex + SufSE with bound sulfur → ADP + 5 H+ + Phosphate + SufBCD with bound [2Fe-2S] cluster + SufSE sulfur acceptor complex  (cytosol)
   Genes: Y7U_RS08820 and sufC [Y7U_RS08815] and Y7U_RS08810 and Y7U_RS08800 and Y7U_RS08805

76. SUF [2Fe-2S] Transfer (S2FE2ST)
   4 H+ + SufBCD with bound [2Fe-2S] cluster → [2Fe-2S] iron-sulfur cluster + SufBCD scaffold complex  (cytosol)
   Genes: sufA [Y7U_RS08825] and Y7U_RS08820 and sufC [Y7U_RS08815] and Y7U_RS08810

77. SUF Cysteine desulfuration (SCYSDS)
   L-Cysteine + SufSE sulfur acceptor complex → L-Alanine + SufSE with bound sulfur  (cytosol)
   Genes: Y7U_RS08800 and Y7U_RS08805

78. MoaD sulfuration (nadh, assumed) (MOADSUx)
   IscS with bound sulfur + MoaD Protein with bound AMP + Nicotinamide adenine dinucleotide - reduced → AMP + IscS sulfur acceptor protein + MoaD Protein with thiocarboxylate + Nicotinamide adenine dinucleotide  (cytosol)
   Genes: Y7U_RS13190 and moaD [Y7U_RS04080]

79. Molybdopterin synthase (MPTS)
   Cyclic pyranopterin monophosphate + Copper + 2 MoaD Protein with thiocarboxylate → 5 H+ + 2 MoaD Protein with carboxylate + Molybdopterin  (cytosol)
   Genes: moaD [Y7U_RS04080] and moaE [Y7U_RS04085]

80. Molybdopterin synthase sulfurylase (MPTSS)
   ATP + H+ + MoaD Protein with carboxylate → MoaD Protein with bound AMP + Diphosphate  (cytosol)
   Genes: Y7U_RS04295

81. Molybdopterin adenylyltransferase (MPTAT), EC 2.7.7.75
   ATP + H+ + Molybdopterin → Adenylated molybdopterin + Diphosphate  (cytosol)
   Genes: mogA [Y7U_RS00050]

82. Bis-molybdenum cofactor synthase (BMOCOS)
   Molybdenum cofactor + Adenylated molybdopterin → AMP + Bis-molybdenum cofactor + Copper  (cytosol)
   Genes: Y7U_RS04300

83. Bis-molybdopterin guanine dinucleotide synthase (single GDP) (BMOGDS1)
   Bis-molybdenum cofactor + GTP + H+ → Bis-molybdopterin mono-guanine dinucleotide + Diphosphate  (cytosol)
   Genes: mobA [Y7U_RS17780] or (mobA [Y7U_RS17780] and Y7U_RS17785)

84. Bis-molybdopterin guanine dinucleotide synthase (BMOGDS2)
   Bis-molybdopterin mono-guanine dinucleotide + GTP + H+ → Bis-molybdopterin guanine dinucleotide + Diphosphate  (cytosol)
   Genes: mobA [Y7U_RS17780] or (mobA [Y7U_RS17780] and Y7U_RS17785)

85. Tungsten bispterin cofactor synthase (BWCOS)
   Adenylated molybdopterin + Tungsten binding cofactor → AMP + Tungsten bispterin cofactor + Copper  (cytosol)
   Genes: Y7U_RS04300

86. Tungsten bispterin guanine dinucleotide synthase (single GDP) (BWCOGDS1)
   Tungsten bispterin cofactor + GTP + H+ → Tungsten bispterin cofactor mono-guanine dinucleotide + Diphosphate  (cytosol)
   Genes: mobA [Y7U_RS17780] or (mobA [Y7U_RS17780] and Y7U_RS17785)

87. Tungsten bispterin guanine dinucleotide synthase (BWCOGDS2)
   Tungsten bispterin cofactor mono-guanine dinucleotide + GTP + H+ → Tungsten bispterin cofactor guanine dinucleotide + Diphosphate  (cytosol)
   Genes: mobA [Y7U_RS17780] or (mobA [Y7U_RS17780] and Y7U_RS17785)

88. Molybdenum cofactor synthase (MOCOS)
   2 H+ + Molybdate + Adenylated molybdopterin → AMP + Copper + H2O + Molybdenum cofactor  (cytosol)
   Genes: Y7U_RS04300

89. Molybdopterin guanine dinucleotide synthase (MOGDS)
   GTP + H+ + Molybdenum cofactor → Molybdopterin guanine dinucleotide + Diphosphate  (cytosol)
   Genes: mobA [Y7U_RS17780] or (mobA [Y7U_RS17780] and Y7U_RS17785)

90. Molybdopterin cytidine dinucleotide synthase (MOCDS)
   CTP + H+ + Molybdenum cofactor → Molybdopterin cytosine dinucleotide + Diphosphate  (cytosol)
   Genes: Y7U_RS14945

91. Tungsten pterin cofactor synthase (WCOS)
   2 H+ + Adenylated molybdopterin + Tungstate → AMP + Copper + H2O + Tungsten binding cofactor  (cytosol)
   Genes: Y7U_RS04300

92. Thiazole phosphate synthesis (THZPSN)
   ATP + L-Cysteine + 1-deoxy-D-xylulose 5-phosphate + L-Tyrosine → 4-Hydroxy-benzyl alcohol + 4-Methyl-5-(2-phosphoethyl)-thiazole + L-Alanine + AMP + CO2 + H2O + H+ + Diphosphate  (cytosol)
   Genes: Y7U_RS13190 and Y7U_RS17065 and (thiH [Y7U_RS17080] and Y7U_RS17075) and Y7U_RS02180 and Y7U_RS17070

93. Glutamyl-tRNA synthetase (GLUTRS), EC 6.1.1.17, 6.1.1.24
   ATP + L-Glutamate + TRNA (Glu) → AMP + L-Glutamyl-tRNA(Glu) + Diphosphate  (cytosol)
   Genes: gltX [Y7U_RS12555]

94. Glutamyl-tRNA reductase (GLUTRR), EC 1.2.1.70
   L-Glutamyl-tRNA(Glu) + H+ + Nicotinamide adenine dinucleotide phosphate - reduced → L-Glutamate 1-semialdehyde + Nicotinamide adenine dinucleotide phosphate + TRNA (Glu)  (cytosol)
   Genes: hemA [Y7U_RS06310]

95. Glutamate-1-semialdehyde aminotransferase (G1SAT), EC 5.4.3.8
   L-Glutamate 1-semialdehyde ⇌ 5-Amino-4-oxopentanoate  (cytosol)
   Genes: Y7U_RS00785

96. Porphobilinogen synthase (PPBNGS), EC 4.2.1.24
   2 5-Amino-4-oxopentanoate → 2 H2O + H+ + Porphobilinogen  (cytosol)
   Genes: Y7U_RS01900

97. Hydroxymethylbilane synthase (HMBS), EC 2.5.1.61, 4.3.1.8
   H2O + 4 Porphobilinogen → Hydroxymethylbilane + 4 Ammonium  (cytosol)
   Genes: hemC [Y7U_RS18030]

98. Uroporphyrinogen-III synthase (UPP3S), EC 4.2.1.75
   Hydroxymethylbilane → H2O + Uroporphyrinogen III  (cytosol)
   Genes: hemD [Y7U_RS18035]

99. Uroporphyrinogen decarboxylase (uroporphyrinogen III) (UPPDC1), EC 4.1.1.37
   4 H+ + Uroporphyrinogen III → 4 CO2 + Coproporphyrinogen III  (cytosol)
   Genes: hemE [Y7U_RS17040]

100. Coproporphyrinogen oxidase (O2 required) (CPPPGO), EC 1.3.3.3
   Coproporphyrinogen III + 2 H+ + O2 → 2 CO2 + 2 H2O + Protoporphyrinogen IX  (cytosol)
   Genes: Y7U_RS12745

101. Protoporphyrinogen oxidase (aerobic) (PPPGO), EC 1.3.3.4
   1.5 O2 + Protoporphyrinogen IX → 3 H2O + Protoporphyrin  (cytosol)
   Genes: hemG [Y7U_RS17815]

102. Protoporphyrinogen oxidase (anaerobic) (PPPGO3), EC 1.3.3.4
   3 Fumarate + Protoporphyrinogen IX → Protoporphyrin + 3 Succinate  (cytosol)
   Genes: hemG [Y7U_RS17815]

103. Oxygen Independent coproporphyrinogen-III oxidase (CPPPGO2), EC 1.3.98.3, 1.3.99.22
   2 S-Adenosyl-L-methionine + Coproporphyrinogen III → 2 CO2 + 2 5'-Deoxyadenosine + 2 L-Methionine + Protoporphyrinogen IX  (cytosol)
   Genes: Y7U_RS17730

104. Uroporphyrinogen methyltransferase (UPP3MT), EC 2.1.1.107
   2 S-Adenosyl-L-methionine + Uroporphyrinogen III → 2 S-Adenosyl-L-homocysteine + Dihydrosirohydrochlorin + H+  (cytosol)
   Genes: Y7U_RS18040 or cysG [Y7U_RS20355]

105. Sirohydrochlorin dehydrogenase (NAD) (SHCHD2), EC 1.3.1.76
   Dihydrosirohydrochlorin + Nicotinamide adenine dinucleotide → H+ + Nicotinamide adenine dinucleotide - reduced + Sirohydrochlorin  (cytosol)
   Genes: cysG [Y7U_RS20355]

106. Sirohydrochlorin cobaltochelatase (DSCLCOCH), EC 4.99.1.3
   Co2+ + Dihydrosirohydrochlorin → Cobalt-precorrin-2 + 2 H+  (cytosol)
   Genes: cysG [Y7U_RS20355]

107. Gamma-glutamylcysteine synthetase (GLUCYS), EC 6.3.2.2
   ATP + L-Cysteine + L-Glutamate → ADP + Gamma-L-Glutamyl-L-cysteine + H+ + Phosphate  (cytosol)
   Genes: Y7U_RS13970

108. Glutathione synthetase (GTHS), EC 6.3.2.3
   ATP + Gamma-L-Glutamyl-L-cysteine + Glycine → ADP + Reduced glutathione + H+ + Phosphate  (cytosol)
   Genes: Y7U_RS15290

109. Formaldehyde glutathione ligase (spontaneous) (FALGTHLs), EC 4.4.1.22
   Formaldehyde + Reduced glutathione ⇌ Hydroxymethylglutathione  (cytosol)
   Genes: none (spontaneous)

110. Formaldehyde dehydrogenase (FALDH2), EC 1.1.1.284
   Hydroxymethylglutathione + Nicotinamide adenine dinucleotide ⇌ S-Formylglutathione + H+ + Nicotinamide adenine dinucleotide - reduced  (cytosol)
   Genes: Y7U_RS01835